ZNF391 protein (gene ZNF391, UniProt A6QPV7, BMDBP01794)

Organism: Bos taurus
Type: enzyme
General function: Involved in nucleic acid binding

Associated metabolites
trans-Aconitic acid; Zinc